Organism: Rattus norvegicus
Source: PhosphoSitePlus regulatory sites

Modified sites with a known effect (2):
- S102 phosphorylation: KDEKKEEsEESDDDM | domain Ribosomal_60s | function: activity, induced | process: translation, altered | PMID 12379128
- S105 phosphorylation: KKEESEEsDDDMGFG | domain Ribosomal_60s | function: activity, induced | process: translation, altered | PMID 12379128

Protein: Rplp2 (ribosomal protein lateral stalk subunit P2)
Protein type: Ribosomal; Translation
UniProt: P02401
